Target: RAB25
Organism: Homo sapiens
Identifier: P57735
Protein name: Ras-related protein Rab-25

Regulation collected from pathway and interaction resources:
- ACVR1 (Activin receptor type-1) acts on RAB25 [HPRD, PhosphoPoint; PMID 15761153]
- BMPR1B (Bone morphogenetic protein receptor type-1B) acts on RAB25 [HPRD, PhosphoPoint; PMID 15761153]
- TGFBR1 (TGF-beta receptor type-1) acts on RAB25 [HPRD, PhosphoPoint; PMID 15761153]
- CREB1 (Cyclic AMP-responsive element-binding protein 1) induces transcription of RAB25 [ExTRI, HOCOMOCO, HTRI, HTRIdb, NTNU.Curated, DoRothEA confidence C; PMID 21075212]
- ZEB1 (Zinc finger E-box-binding homeobox 1) represses transcription of RAB25 [ExTRI, NTNU.Curated; PMID 24216980]
- hsa-miR-140-3p targets the mRNA of RAB25 [miRTarBase; PMID 32114898]
- Binding partners, no direction known: MYO5B [HINT, HPRD, HuRI, SPIKE; PMID 11408590, 17507647, 16713569]; RAB11FIP2 [HINT, HPRD, HuRI, Lit-BM-17; PMID 11481332, 11495908]; RAB11FIP5 [HINT, HPRD, Lit-BM-17; PMID 11481332, 11495908, 24056041]

Intercellular roles and location: intracellular, plasma membrane